Archaeosine-tRNA biosynthesis in Nanoarchaeum equitans (strain Kin4-M)

Class: tRNA modification

Member: tRNA-guanine(15) transglycosylase, gene tgtA (NEQ124), UniProt Q74N90, EC 2.4.2.48
  guanosine(15) in tRNA + 7-cyano-7-carbaguanine = 7-cyano-7-carbaguanosine(15) in tRNA + guanine [RHEA:43164]
  Cofactors: Zn(2+)
  Function: Exchanges the guanine residue with 7-cyano-7-deazaguanine (preQ0) at position 15 in the dihydrouridine loop (D-loop) of archaeal tRNAs.
  Evidence for the pathway: by sequence model
